Elevated CO2 on host plant, and the cascading effects on aphid feeding using Medicago truncatula-pea aphid as examples
Plant–Aphid Interactions Under Elevated CO2: Some Cues from Aphid Feeding Behavior. Yucheng Sun, et al. Front Plant Sci. 2016;7:502. PMC4829579, F1

Potential effects of elevated CO2 on host plant, and the cascading effects on aphid feeding using Medicago truncatula-pea aphid as examples. Elevated CO2 affects aphid feeding efficiency in three ways. First, elevated CO2 modifies the phytohormone-dependent induced defenses and plant secondary metabolites derived defense. Enhancement of the salicylic acid-dependent defense pathway increased surface and epidermis resistance while the impairment of the jasmonic acid/ethylene-dependent defense pathway decreased mesophyll and phloem resistance. The changes of resistance facilitate the penetration feeding phase (the feeding phase that occurs before the stylet reaches the phloem). Second, the impairment of ethylene signaling pathway enhanced N fixation inroot, elevated CO2 tends to increase N assimilation and non-essential amino acid supple in the phloem. Furthermore, the aphid endosymbiont Buchnera could transform non-essential amino acid into essential amino acids, which increases the output of essential amino acid for aphids. Therefore, the increased amino acid supply benefits the phloem feeding of aphids. Third, elevated CO2 decreases stomatal conductance and transpiration, which increases the water potential in M. truncatula. As a result, aphid xylem feeding and osmotic pressure regulation are enhanced under elevated CO2. These three effects of elevated CO2 (alteration of host plant defenses, of amino acid supply in the phloem, and of host and aphid water status) greatly affect aphid feeding efficiency. AA, amino acid; BAK1, BRI-ASSOCIATED RECEPTOR KINASE 1; ER, epidermis resistance; ET, Ethylene; MAPK, mitogen protein kinases; JA, jasmonic acid; MR, mesophyll resistance; PR, phloem resistance; SA, Salicylic acid; SR, surface resistance; +, positively affected by elevated CO2; -, negatively affected by elevated CO2.
